3,4,5,3',4',5'-hexachlorobiphenyl
Poeciliopsis lucida, Comparative Toxicogenomics Database, MeSH C027309

3,4,5,3',4',5'-hexachlorobiphenyl results in increased activity of protein:
- CYP1A (PMID 10696780)
